KIF28P (Homo sapiens): relations recorded in Comparative Toxicogenomics Database
Gene-to-gene relations here were derived automatically, often by joining two papers through a shared chemical. They need not mean that one gene acts on the other.

KIF28P has its expression controlled by NOG [PMID 27188386].
KIF28P is affected by aristolochic acid A [PMID 33212167]; dorsomorphin [PMID 27188386]; entinostat [PMID 27188386]; panobinostat [PMID 27188386]; valproic acid [PMID 24935251, 27188386].